The Mycobacterial 1 TMS Phage Holin (M1 Hol) Family (TC 1.E.35)

Transporter Classification Database family. Class 1: Channels/Pores; subclass 1.E: Holins.

The Mycobactrerial 1 TMS Holins have been identified and recognized by Catalao et al (2012).